MNXR186041: reaction in the MetaNetX namespace

Reaction: (1S,15R,16S)-4-methoxy-9-azatetracyclo[7.6.1.02,7.012,16]hexadeca-2,4,6,12-tetraene-5,15-diol (MNXM163942) + Reduced flavin (MNXM728242) + O2 (MNXM735438) = caranine (MNXM45477) + Flavin (MNXM729101) + 2 H2O (WATER)
Not balanced or not checked.
Compounds:
- (1S,15R,16S)-4-methoxy-9-azatetracyclo[7.6.1.02,7.012,16]hexadeca-2,4,6,12-tetraene-5,15-diol (MNXM163942; metacycM:CPD-19464), C16H19NO3, charge 0, SMILES COC1=C(O)C=C2CN3CCC4=CC[C@@H](O)[C@@H](C2=C1)[C@@H]43
- Reduced flavin (MNXM728242; seedM:cpd21035), C12H11N4O2*, charge 0, SMILES [*]N1C2=CC(C)=C(C)C=C2NC2C(=O)NC(=O)N=C21
- O2 (MNXM735438; chebi:15379), O2, charge 0, SMILES O=O
- caranine (MNXM45477; chebi:3383), C16H17NO3, charge 0, SMILES O[C@@H]1CC=C2CCN3CC4=CC5=C(C=C4[C@H]1[C@@H]23)OCO5
- Flavin (MNXM729101; seedM:cpd11630), C12H9N4O2*, charge 0, SMILES [*]N1C2=CC(C)=C(C)C=C2N=C2C(=O)NC(=O)N=C21
- H2O (WATER; mnx:WATER), H2O, charge 0, SMILES [H]O[H]

The same reaction in each source database:
- ModelSEED rxn44993: O2 + Reduced flavin + (1S,15R,16S)-4-methoxy-9-azatetracyclo[7.6.1.02,7.012,16]hexadeca-2,4,6,12-tetraene-5,15-diol = 2 H2O + H+ + Caranine + Flavin
